Organisms with evidence: Oryza sativa, Fagopyrum esculentum, Oryza sativa
Source: PlantCyc 17.0

Steps:
1. (2S)-pinocembrin + a reduced [NADPH-hemoprotein reductase] + dioxygen => 2,5,7-trihydroxyflavanone + an oxidized [NADPH-hemoprotein reductase] + H2O (EC 1.14.14.162)
   enzyme: pinocembrin 2-hydroxylase [Oryza sativa], encoded by CYP93G2; evidence: PMID 20647377. Note: The P450 monoxygenase CYP93G2 was analyzed by recombinant enzyme assays and with transgenic arabidopsis and in a CYP93G2 T-DNA insertion mutant rice. The expressed protein is closely related to Sorghum CYP93G3 with 69.7% sequence identity, has 518 amino acids with a signature sequences of a pro hinge region, an oxygen-binding pocket and a heme-binding motif of P450 enzymes.
2. 2,5,7-trihydroxyflavanone + H+ <=> 1-phenyl-3-(2,4,6-trihydroxyphenyl)propane-1,3-dione (spontaneous)
3. UDP-α-D-glucose + 1-phenyl-3-(2,4,6-trihydroxyphenyl)propane-1,3-dione => 1-phenyl-3-(3-C-glucosyl-2,4,6-trihydroxyphenyl)propane-1,3-dione + UDP + H+ (EC 2.4.1.360)
   enzyme: 1-phenyl-3-(2,4,6-trihydroxyphenyl)propane-1,3-dione 3-C-glucosyltransferase [Citrus japonica], encoded by CGT; evidence: PMID 28370711, 23246521. Note: Citrus plants contain a large amount of C-glycosylflavonoids in their fruits and leaves, including both mono- and di-C-glucosides [PMID 11397442, 17960080]. These compounds are formed from flavonoids by the action of C-glycosyltransferases (CGTs). A search of the EST database of citrus plants using a buckwheat CGT gene as a query identified several candidates that were highly similar to each other. Using primers designed based on these sequences, a GCT gene was amplified from a Citrus japonica (Kumquat) cDNA library. The deduced amino acid sequence of the kumquat CGT gene is more than 98% identical to CGTs from othe citrus trees, and 48% and 44% identical to the enzymes from rice and buckwheat, respectively. The gene was cloned with a His6 tag and expressed in Escherichia coli, and the recombinant protein was purified. When assayed with the flavanone 2-hydroxynaringenin, C-glucosylation activity was observed. The enzyme does not act directly on 2-hydroxynaringenin, but on its open-circular form 1-(4-hydroxyphenyl)-3-(2,4,6-trihydroxyphenyl)propane-1,3-dione, which exists in equilibrium with 2-hydroxynaringenin. In acidic conditions the product of this glycosylation undergoes dehydration to form vitexin and isovitexin This conversion is probably the result of the activity of another enzyme. The second C-glucosylation appears to also require the open circular form, as the enzyme does not act on vitexin and isovitexin. The product of this second glucosylation also undergoes dehydration under acidic conditions, forming vicenin-2. The results indicate that the citrus CGT is able to catalyze both the first C-glucosylation and the successive second C-glucosylation of flavonoids. In addition to its activity against the open circular forms of 2-hydroxyflavanones such as 2-hydroxynaringenin and 2,5,7-trihydroxyflavanone, the enzyme was also active against flavonoids having 2',4',6'-trihydroxyacetophenone-like structures such as phloretin, 2,4,6-trihydroxybenzophenone, 2',4',6'-trihydroxyacetophenone, 2,4,6-trihydroxybenzaldehyde, and maclurin, although with 2',4',6'-trihydroxyacetophenone, 2,4,6-trihydroxybenzaldehyde, and maclurin the enzyme formed only mono-C-glucosides. UDP-xylose could be used as an alternative sugar donor. The enzyme did not act on compounds without the 2',4',6'-trihydroxyacetophenone structure, such as (2S)-naringenin, apigenin, quercetin, isoliquiritigenin, n-propyl gallate, and 2,4'-dihydroxyacetophenone. Expression of the enzyme in Escherichia coli resulted in conversion of both 2-hydroxynaringenin and phloretin to their respective di-C-glucosides. Expression of the gene was detected in all of the plant organs included in the analyses, but particularly in the leaves and the flowers.
   enzyme: 8C-2,5,7-trihydroxyflavanone dibenzoylmethane tautomer glucosyltransferase [Fagopyrum esculentum], encoded by UGT708C1; activated by Al3+. Note: The enzymatic activity to C-glucosylate 2-hydroxyflavanones in 6C and 8C position of the A-ring was detected in crude enzyme extracts of Fagopyrum esculentum. The protein was partially purified and biochemically characterized. The C-glycosyl glucosyltransferase was shown to catalyze the formation of 6C-glucosyl-2-hydroxynaringenin and 8C-glucosyl-2-hydroxynaringenin from the respective 2-hydroxylated naringenin precursors. It also carried out the 6C- and 8C-glucosylation of 2,5,7-trihydroxyflavanone (open tautomeric form) to generate 6C-glucosyl-2,5,7-trihydroxyflavanone and 8C-glucosyl-2,5,7-trihydroxyflavanone, respectively.
   enzyme: 6C-2,5,7-trihydroxyflavanone dibenzoylmethane tautomer glucosyltransferase [Fagopyrum esculentum], encoded by UGT708C1; activated by Al3+. Note: The enzymatic activity to C-glucosylate 2-hydroxyflavanones in 6C and 8C position of the A-ring was detected in crude enzyme extracts of Fagopyrum esculentum. The protein was partially purified and biochemically characterized. The C-glycosyl glucosyltransferase was shown to catalyze the formation of 6C-glucosyl-2-hydroxynaringenin and 8C-glucosyl-2-hydroxynaringenin from the respective 2-hydroxylated naringenin precursors. It also carried out the 6C- and 8C-glucosylation of 2,5,7-trihydroxyflavanone (open tautomeric form) to generate 6C-glucosyl-2,5,7-trihydroxyflavanone and 8C-glucosyl-2,5,7-trihydroxyflavanone, respectively.
   enzyme: 2,5,7-trihydroxyflavanone dibenzoylmethane tautomer 6C-glucosyltransferase [Oryza sativa], encoded by CGT; evidence: PMID 19411659. Note: A protein fraction from rice tissues with C-glycosyltransferase activity was chromatographically purified, and sequenced. The protein sequence was blasted against the rice genome and the corresponding gene isolated and cloned. The gene named OsCGT belongs to the O-glycosyltransferase family, but specifically C-glycosylates and has negligible O-glycosyltransferase activity.
   enzyme: 2,5,7-trihydroxyflavanone dibenzoylmethane tautomer 8C-glucosyltransferase [Oryza sativa], encoded by CGT; evidence: PMID 19411659. Note: A protein fraction from rice tissues with C-glycosyltransferase activity was chromatographically purified, and sequenced. The protein sequence was blasted against the rice genome and the corresponding gene isolated and cloned. The gene named OsCGT belongs to the O-glycosyltransferase family, but specifically C-glycosylates and has negligible O-glycosyltransferase activity.
4. 1-phenyl-3-(3-C-glucosyl-2,4,6-trihydroxyphenyl)propane-1,3-dione => H+ + 6-C-glucosyl chrysin + H2O (EC 4.2.1)
   enzyme: 2,5,7-trihydroxyflavanone 6C-glucoside dehydratase [Oryza sativa], gene not recorded; evidence: PMID 19411659. Note: A protein activity that converts 2-hydroxyflavanone-C-glucosides to their corresponding 6C-glucosides. It is 2-hydroxyflavanone-C-glucoside dehydratase which is also present in etiolated wheat seedlings, another species that accumulates 6C-glucosides. This enzyme is necessary for the completion of flavone-C-glycoside biosynthesis.
5. 1-phenyl-3-(3-C-glucosyl-2,4,6-trihydroxyphenyl)propane-1,3-dione => 8-C-glucosyl chrysin + H2O (EC 4.2.1)
   no enzyme is linked to this step in the database
   follows step 3

Genes (3): CYP93G2, CGT, UGT708C1

Pathway name: pinocembrin C-glucosylation

Identifier: PWY-7189
Pathway class: Flavone Biosynthesis
Linked pathways: (2S)-pinocembrin -> pinobanksin biosynthesis
Expected taxonomic range: Viridiplantae
References: PMID 17404902, 1824129, 16651765, 12026171, 11172671, 20647377, 19411659, 16494903

Summary:
C-glycosides are widespread in the plant kingdom and have been shown to occur in at least 20 families of angiosperms. Moreover, they have also been found in insects and microbes [PMID 17404902] and are attributed to a broad range of biological activities. They act as antioxidants [PMID 1824129], show antimicrobial activity [PMID 16651765], facilitate mycorrhizal symbioses [PMID 12026171], screen and protect from UV and are valuable agents in preventing lipoprotein oxidation and cancer development [PMID 11172671] in humans. C-glycosideflavonoids represent the largest group of C-glycosides in plants and are especially dominant in cereals such as maize, wheat and rice [PMID 17404902]. The special attachment of the aglycone directly to the C1 of the pyranose ring of a sugar confers high structural stability to the C-glycosides which even withstand acidic treatment. The pathway has been shown to proceed via 2-hydroxyflavanone precursors. This first committed reaction of the pathway is catalyzed by a flavanone 2-hydroxylase which hydoxylates the corresponding flavanones [PMID 20647377]. The C-glycosyltransferase only acts on the open form of the 2-hydroxyflavanones, i.e. dibenzoylmethane tautomers which are subsequently glycosylated in either the 6C or 8C position of the A ring [PMID 19411659]. In vitro experiments showed that upon acidic treatment the 2-hydroxyflavanone glucosides were dehydrated to the corresponding flavones forming a mixture of 6C and 8C-glycosylflavones. However, in planta experiments demonstrated the existence of a C-glycosylflavanone dehydratase which preferentially catalyzed the formation of 6C-glycosylflavones [PMID 19411659]. C-glycosylflavones extracted from rice revealed a pattern of β-D-glucose attached to 6C and β-D-arabinopyranose attached to 8C of the A-ring whereas in wheat the pattern was β-D-glucose in 6C and β-D-xylopyranose in the 8C position [PMID 16494903]. To date the characterized C-glycosyltransferases only act on UDP-α-D-glucose in vitro [PMID 19411659] and the question whether or not one or more C-glycosyltransferases are involved in the pathway remains to be shown. Besides 8C-hexosyl chrysin and 6C-hexosyl chrysin various other C-glycosylflavones in cereals are produced from either (2S)-naringenin (see C-glycosylflavone biosynthesis I) or eriodictyol (see C-glycosylflavone biosynthesis II).
